Automatic matches of the figure's words to Caenorhabditis elegans gene names (unchecked): kgb-1, hda-1, fos-1

Caption: In the absence of heavy metal stress, FOS-1 forms homodimers and binds to the TRE2 motif in the kreg target promoter. FOS-1 dimerization potentiates recruitment of HDA-1 to the promoter. The FOS-1/HDA-1 repressor complex represses transcription of kreg target genes (left panel). In the presence of heavy metal stress, the KGB-1 pathway is activated and FOS-1 is phosphorylated by KGB-1. FOS-1 phosphorylation leads to a switch from dimer to monomer, resulting in dissociation of the FOS-1/HDA-1 repressor complex from the target promoter that activates transcription of kreg genes (right panel).
Paper: The Caenorhabditis elegans JNK Signaling Pathway Activates Expression of Stress Response Genes by Derepressing the Fos/HDAC Repressor Complex. Ayuna Hattori, et al. PLoS Genet. 2013 Feb;9(2):e1003315. PMC3578760, F8
Pathway figure: The Caenorhabditis elegans JNK Signaling Pathway Activates Expression of Stress Response Genes by Derepressing the Fos/HDAC Repressor Complex
